Pathway: fatty acid biosynthesis
Organism: Streptomyces coelicolor (strain ATCC BAA-471 / A3(2) / M145)

Class: Lipid metabolism

Member: Acyl carrier protein, gene acpP (SCO0549), UniProt Q9RK61
  Location: Cytoplasm
  Function: Carrier of the growing fatty acid chain in fatty acid biosynthesis.
  Evidence for the pathway: by sequence model
Member: Beta-ketoacyl-[acyl-carrier-protein] synthase III 1, gene fabH1 (SCO2388), UniProt P72392, EC 2.3.1.180, 2.3.1.300
  malonyl-[ACP] + acetyl-CoA + H(+) => 3-oxobutanoyl-[ACP] + CO2 + CoA [RHEA:12080] PMID:22136753
  2-methylpropanoyl-CoA + malonyl-[ACP] + H(+) => 4-methyl-3-oxopentanoyl-[ACP] + CO2 + CoA [RHEA:42268] PMID:22136753
  Location: Cytoplasm
  Evidence for the pathway: experimental (PMID:22136753, PMID:11344162)
Member: Beta-ketoacyl-[acyl-carrier-protein] synthase III 2, gene fabH2 (SCO6564), UniProt Q9ZBV4, EC 2.3.1.180, 2.3.1.300
  malonyl-[ACP] + acetyl-CoA + H(+) = 3-oxobutanoyl-[ACP] + CO2 + CoA [RHEA:12080] PMID:39913464
  butanoyl-CoA + malonyl-[ACP] + H(+) = 3-oxohexanoyl-[ACP] + CO2 + CoA [RHEA:42248] PMID:39913464
  hexanoyl-CoA + malonyl-[ACP] + H(+) = 3-oxooctanoyl-[ACP] + CO2 + CoA [RHEA:42256] PMID:39913464
  octanoyl-CoA + malonyl-[ACP] + H(+) = 3-oxodecanoyl-[ACP] + CO2 + CoA [RHEA:42264] PMID:39913464
  2-methylpropanoyl-CoA + malonyl-[ACP] + H(+) = 4-methyl-3-oxopentanoyl-[ACP] + CO2 + CoA [RHEA:42268] PMID:39913464
  3-methylbutanoyl-CoA + malonyl-[ACP] + H(+) = 5-methyl-3-oxohexanoyl-[ACP] + CO2 + CoA [RHEA:42272] PMID:39913464
  Location: Cytoplasm
  Evidence for the pathway: experimental (PMID:39913464)
Member: Beta-ketoacyl-[acyl-carrier-protein] synthase III 4, gene fabH4 (SCO3246), UniProt Q9Z4Y5, EC 2.3.1.180
  malonyl-[ACP] + acetyl-CoA + H(+) = 3-oxobutanoyl-[ACP] + CO2 + CoA [RHEA:12080]
  Location: Cytoplasm
  Function: Catalyzes the condensation reaction of fatty acid synthesis by the addition to an acyl acceptor of two carbons from malonyl-ACP. Catalyzes the first condensation reaction which initiates fatty acid synthesis and may therefore play a role in governing the total rate of fatty acid production. Possesses both acetoacetyl-ACP synthase and acetyl transacylase activities. Its substrate specificity determines the biosynthesis of branched-chain and/or straight-chain of fatty acids.
  Evidence for the pathway: by sequence model
